CADM2 (cell adhesion molecule 2)
Signalling relations curated in SPIKE. Organism: Homo sapiens.

- Member of: NECTINs (family)